5beta-Pregnane-11beta,21-diol-3,20-dione (cpd03256) in ModelSEED biochemistry

formula C21H32O4, charge 0, mass 348.0; SMILES C[C@]12CCC(=O)C[C@H]1CC[C@@H]1[C@@H]2[C@@H](O)C[C@]2(C)[C@@H](C(=O)CO)CC[C@@H]12; InChIKey CTTOFMJLOGMZRN-BBWLNIHDSA-N

Synonyms: (5beta,11beta)-11,21-dihydroxypregnane-3,20-dione; 11beta,21-Dihydroxy-5beta-pregnane-3,20-dione; 11beta,21-dihydroxy-5beta-pregnane-3,20-dione; 5beta-dihydrocorticosterone

KEGG C05475; ChEBI 86381

Formed in:
- NAD + Tetrahydrocorticosterone <=> NADH + H+ + 5beta-Pregnane-11beta,21-diol-3,20-dione (rxn03307, EC 1.1.1.50)
- NADP + Tetrahydrocorticosterone <=> NADPH + H+ + 5beta-Pregnane-11beta,21-diol-3,20-dione (rxn03308, EC 1.1.1.50)
Consumed in:
- 5beta-Pregnane-11beta,21-diol-3,20-dione + A <=> Corticosterone + AH2 (rxn06506, EC 1.3.99.6)
- NADP + 5beta-Pregnane-11beta,21-diol-3,20-dione <=> NADPH + H+ + Corticosterone (rxn14379, EC 1.3.1.3)